anthocyanidin synthase
Rhea reaction RHEA:54432

Enzyme classification: EC 1.14.20.4, anthocyanidin synthase
Equation: a (2R,3S,4S)-leucoanthocyanidin + 2-oxoglutarate + O2 = a 4-H-anthocyanidin with a 3-hydroxy group + succinate + CO2 + 2 H2O
Left side:
- a (2R,3S,4S)-leucoanthocyanidin [(2R,3S,4S)-leucoanthocyanidin]: CHEBI:138176; formula C15H5O3R9, charge 0; SMILES *c1c(*)c(*)c([C@H]2Oc3c(*)c(*)c(*)c(*)c3[C@H](O)[C@@H]2O)c(*)c1*
- 2-oxoglutarate [2-oxoglutarate(2−)]: CHEBI:16810; formula C5H4O5, charge -2; SMILES O=C([O-])CCC(=O)C(=O)[O-]
- O2 [dioxygen]: CHEBI:15379; formula O2, charge 0; SMILES O=O
Right side:
- a 4-H-anthocyanidin with a 3-hydroxy group [4-unsubstituted 3-hydroxyanthocyanidin betaine]: CHEBI:138177; formula C15HO2R9, charge 0; SMILES *c1c(*)c(*)c(-c2[o+]c3c(*)c(*)c(*)c(*)c3cc2[O-])c(*)c1*
- succinate [succinate(2−)]: CHEBI:30031; formula C4H4O4, charge -2; SMILES O=C([O-])CCC(=O)[O-]
- CO2 [carbon dioxide]: CHEBI:16526; formula CO2, charge 0; SMILES O=C=O
- 2 x H2O [water]: CHEBI:15377; formula H2O, charge 0; SMILES O
Reaction SMILES (left to right): *C1=C(*)C(*)=C([C@H]2OC3=C(*)C(*)=C(*)C(*)=C3[C@H](O)[C@@H]2O)C(*)=C1*.O=C([O-])CCC(=O)C(=O)[O-].O=O>>*C1=C(*)C(*)=C(C2=[O+]C3=C(*)\C(*)=C(*)/C(*)=C\3C=C2[O-])C(*)=C1*.O=C([O-])CCC(=O)[O-].O=C=O.[H]O[H].[H]O[H]
Status: approved, chemically balanced.
Cross-references: MetaCyc RXN-18385
Comment: Multi-step reaction: RHEA:54436 and RHEA:54440
General form of 1 reaction(s):
- (2R,3S,4S)-3,4-leucopelargonidin + 2-oxoglutarate + O2 = (4S)-2,3-dehydroleucopelargonidin + succinate + CO2 + H2O + H(+) (RHEA:10768)

Enzymes curated in Swiss-Prot (10 proteins, 9 organisms):
- Actinidia chinensis var. chinensis (Chinese soft-hair kiwi): LDOX, Anthocyanin synthase (A0A2R6PI27; physiological direction left-to-right; experimental; PMID:30912865)
- Arabidopsis thaliana (Mouse-ear cress): LDOX, Leucoanthocyanidin dioxygenase (Q96323; experimental; PMID:16153644)
- Oryza sativa subsp. indica (Rice): ANS1, Leucoanthocyanidin dioxygenase 1 (A2WQ39; experimental; PMID:17157544)
- Perilla frutescens (Beefsteak mint) (Perilla ocymoides): ANS, Leucoanthocyanidin dioxygenase (O04274; experimental; PMID:10074715)
- Malus domestica (Apple) (Pyrus malus): ANS, Leucoanthocyanidin dioxygenase (P51091; by similarity)
- Oryza sativa subsp. japonica (Rice): ANS2, Leucoanthocyanidin dioxygenase 2 (Q67VR7; by similarity); ANS1, Leucoanthocyanidin dioxygenase 1 (Q93VC3; by similarity)
- Petunia hybrida (Petunia): ANT17, Leucoanthocyanidin dioxygenase (P51092; by similarity)
- Vitis vinifera (Grape): Leucoanthocyanidin dioxygenase (P51093; by similarity)
- Zea mays (Maize): A2, Leucoanthocyanidin dioxygenase (P41213; by similarity)

Literature: PMID:10074715, PMID:11796114, PMID:14552794, PMID:16153644, PMID:16494872, PMID:17157544
